Proposed metabolic pathway for acetone–isopropanol–butanol (AIB) production within Clostridium sp
Strategies for improved isopropanol–butanol production by a Clostridium strain from glucose and hemicellulose through consolidated bioprocessing. Fengxue Xin, et al. Biotechnol Biofuels. 2017;10:118. PMC5421319, F3

Proposed metabolic pathway for acetone–isopropanol–butanol (AIB) production within Clostridium sp. strain NJP7. Dotted arrows indicate reactions when using polysaccharides, such as hemicelluloses as the substrate
